Tyrosine biosynthesis
KEGG network element N00700, Homo sapiens
Type: Reference

Definition:
Phe+BH4 -- PAH -> Tyr+BH4OH

Steps:
1. Phe+BH4 (L-Phenylalanine+Tetrahydrobiopterin) is converted or moved to Tyr+BH4OH (L-Tyrosine+4a-Hydroxytetrahydrobiopterin) by PAH.

Metabolites:
  L-Phenylalanine (C00079)
  Tetrahydrobiopterin (C00272)
  L-Tyrosine (C00082)
  4a-Hydroxytetrahydrobiopterin (C15522)

Genes:
  PAH; phenylalanine hydroxylase (GeneID 5053)

Network maps:
  Phenylalanine and tyrosine metabolism (nt06016)

Pathways:
  Phenylalanine, tyrosine and tryptophan biosynthesis (hsa00400)
  Folate biosynthesis (hsa00790)
